# Gabra1+Gabrb2+Gabrd
Organism: Mus musculus

Ligands in cell-cell communication lists:
Slc32a1+Gad1: listed by CellChatDB v2; GABA-A signalling; non-protein signaling; PMID 34417930, 23038269
Slc32a1+Gad2: listed by CellChatDB v2; GABA-A signalling; non-protein signaling; PMID 34417930, 23038269
Slc6a1+Gad1: listed by CellChatDB v2; GABA-A signalling; non-protein signaling; PMID 34417930, 23038269
Slc6a1+Gad2: listed by CellChatDB v2; GABA-A signalling; non-protein signaling; PMID 34417930, 23038269
Slc6a11+Gad1: listed by CellChatDB v2; GABA-A signalling; non-protein signaling; PMID 34417930, 23038269
Slc6a11+Gad2: listed by CellChatDB v2; GABA-A signalling; non-protein signaling; PMID 34417930, 23038269
Slc6a12+Gad1: listed by CellChatDB v2; GABA-A signalling; non-protein signaling; PMID 34417930, 23038269
Slc6a12+Gad2: listed by CellChatDB v2; GABA-A signalling; non-protein signaling; PMID 34417930, 23038269
Slc6a13+Gad1: listed by CellChatDB v2; GABA-A signalling; non-protein signaling; PMID 34417930, 23038269
Slc6a13+Gad2: listed by CellChatDB v2; GABA-A signalling; non-protein signaling; PMID 34417930, 23038269
Slc6a6+Gad1: listed by CellChatDB v2; GABA-A signalling; non-protein signaling; PMID 34417930, 23038269
Slc6a6+Gad2: listed by CellChatDB v2; GABA-A signalling; non-protein signaling; PMID 34417930, 23038269
Slc6a8+Gad1: listed by CellChatDB v2; GABA-A signalling; non-protein signaling; PMID 34417930, 23038269
Slc6a8+Gad2: listed by CellChatDB v2; GABA-A signalling; non-protein signaling; PMID 34417930, 23038269